Glycolysis in Nitratidesulfovibrio vulgaris (strain DSM 19637 / Miyazaki F) (Desulfovibrio vulgaris)

Class: Carbohydrate degradation

Sub-pathway: D-glyceraldehyde 3-phosphate from glycerone phosphate
Step 1 of 1: Triosephosphate isomerase, gene tpiA (DvMF_0348), UniProt B8DJI3, EC 5.3.1.1
  D-glyceraldehyde 3-phosphate = dihydroxyacetone phosphate [RHEA:18585]
  Location: Cytoplasm
  Function: Involved in the gluconeogenesis. Catalyzes stereospecifically the conversion of dihydroxyacetone phosphate (DHAP) to D-glyceraldehyde-3-phosphate (G3P).
  Evidence for the pathway: by sequence model

Sub-pathway: pyruvate from D-glyceraldehyde 3-phosphate
Step 2 of 5: Phosphoglycerate kinase, gene pgk (DvMF_0975), UniProt B8DPM3, EC 2.7.2.3
  (2R)-3-phosphoglycerate + ATP = (2R)-3-phospho-glyceroyl phosphate + ADP [RHEA:14801]
  Location: Cytoplasm
  Evidence for the pathway: by sequence model
Step 3 of 5: 2,3-bisphosphoglycerate-dependent phosphoglycerate mutase, gene gpmA (DvMF_1462), UniProt B8DLN4, EC 5.4.2.11
  (2R)-2-phosphoglycerate = (2R)-3-phosphoglycerate [RHEA:15901]
  Function: Catalyzes the interconversion of 2-phosphoglycerate and 3-phosphoglycerate.
  Evidence for the pathway: by sequence model
Step 4 of 5: Enolase, gene eno (DvMF_1810), UniProt O32513, EC 4.2.1.11
  (2R)-2-phosphoglycerate <=> phosphoenolpyruvate + H2O [RHEA:10164] PMID:14746912
  Cofactors: Mg(2+)
  Location: Cytoplasm. Secreted. Cell surface
  Evidence for the pathway: by sequence model
